Organism: Paraburkholderia phytofirmans (strain DSM 17436 / LMG 22146 / PsJN) (Burkholderia phytofirmans)

Sub-pathway: NH(3) and pyruvate from D-alanine
Step 1 of 1: D-amino acid dehydrogenase, gene dadA (Bphyt_2982), UniProt B2T612, EC 1.4.99.-
  a D-alpha-amino acid + A + H2O = a 2-oxocarboxylate + AH2 + NH4(+) [RHEA:18125]
  Cofactors: FAD

Pathway: D-alanine degradation (amino-acid degradation) in Paraburkholderia phytofirmans (strain DSM 17436 / LMG 22146 / PsJN) (Burkholderia phytofirmans).
